CTP biosynthesis via de novo pathway in Bradyrhizobium sp. (strain BTAi1 / ATCC BAA-1182)

Class: Pyrimidine metabolism

Sub-pathway: UDP from UMP (UMPK route)
Step 1 of 1: Uridylate kinase, gene pyrH (BBta_4515), UniProt A5EK53, EC 2.7.4.22
  UMP + ATP = UDP + ADP [RHEA:24400]
  Regulation: Inhibited by UTP.
  Location: Cytoplasm
  Evidence for the pathway: by sequence model

Sub-pathway: CTP from UDP
Step 2 of 2: CTP synthase, gene pyrG (BBta_4476), UniProt A5EK18, EC 6.3.4.2
  UTP + L-glutamine + ATP + H2O = CTP + L-glutamate + ADP + phosphate + 2 H(+) [RHEA:26426]
  L-glutamine + H2O = L-glutamate + NH4(+) [RHEA:15889]
  UTP + NH4(+) + ATP = CTP + ADP + phosphate + 2 H(+) [RHEA:16597]
  Regulation: Allosterically activated by GTP, when glutamine is the substrate; GTP has no effect on the reaction when ammonia is the substrate. The allosteric effector GTP functions by stabilizing the protein conformation that binds the tetrahedral intermediate(s) formed during glutamine hydrolysis. Inhibited by the product CTP, via allosteric rather than competitive inhibition.
  Evidence for the pathway: by sequence model
